Secobarbital
Mus musculus, Comparative Toxicogenomics Database, MeSH D012631

Secobarbital results in increased expression of mRNA:
- Cyp1a2 (PMID 10064569)
